MNXR150645: reaction in the MetaNetX namespace

Reaction: 11-oxo-beta-amyrin + an oxidized flavin + 2 H2O = 11alpha-hydroxy-beta-amyrin + a reduced flavin + O2
Not balanced or not checked.
Compounds:
- 11-oxo-beta-amyrin (MNXM1371461; metacycM:CPD-13667), C30H48O2, charge 0, SMILES CC1(C)CC[C@]2(C)CC[C@]3(C)C(=CC(=O)C4[C@@]5(C)CC[C@H](O)C(C)(C)C5CC[C@]43C)C2C1
- an oxidized flavin (MNXM729100; chebi:60531), C12H8N4O2*, charge -1, SMILES [*]N1C2=CC(C)=C(C)C=C2N=C2C(=O)[N-]C(=O)N=C21
- H2O (WATER; mnx:WATER), H2O, charge 0, SMILES [H]O[H]
- 11alpha-hydroxy-beta-amyrin (MNXM1371463; metacycM:CPD-13666), C30H50O2, charge 0, SMILES CC1(C)CC[C@]2(C)CC[C@]3(C)C(=C[C@@H](O)C4[C@@]5(C)CC[C@H](O)C(C)(C)C5CC[C@]43C)C2C1
- a reduced flavin (MNXM728238; chebi:62787), C12H11N4O2*, charge 0, SMILES [*]N1C2=CC(C)=C(C)C=C2NC2=C1NC(=O)NC2=O
- O2 (MNXM735438; chebi:15379), O2, charge 0, SMILES O=O

The same reaction in each source database:
- MetaCyc RXN-12682: 11alpha-hydroxy-beta-amyrin + dioxygen + a reduced [NADPH-hemoprotein reductase] => 11-oxo-beta-amyrin + 2 H2O + an oxidized [NADPH-hemoprotein reductase]
